Type: protein
Organism: Homo sapiens

Curated causal relations that act on it:
1. FNTA (Protein farnesyltransferase/geranylgeranyltransferase type-1 subunit alpha) up-regulates the activity of [this protein].
  Evidence (PMID 24294527; Homo sapiens): Major investments have been made to target Ras through indirect routes. Inhibition of farnesyl transferase to block Ras maturation has failed in large clinical trials.
2. FNTB (Protein farnesyltransferase subunit beta) up-regulates the activity of [this protein].
  Evidence (PMID 24294527; Homo sapiens): Major investments have been made to target Ras through indirect routes. Inhibition of farnesyl transferase to block Ras maturation has failed in large clinical trials.
3. SHOC2 (Leucine-rich repeat protein SHOC-2) up-regulates [this protein] by binding.
  Evidence (PMID 10783161; Homo sapiens): Sur-8 interacts with ras and raf and is able to form a ternary complex with the two proteins. Thus, sur-8 may function as a scaffold that enhances ras-map kinase signal transduction by facilitating the interaction between ras and raf.

Regulated entity: MRAS
Identifier: O14807
Protein name: Ras-related protein M-Ras